One subsystem of Curated model of A. baumannii ATCC 19606 (BioModels MODEL2406250008), a genome-scale metabolic model of Acinetobacter baumannii ATCC 19606 = CIP 70.34 = JCM 6841: 509 reactions and 482 genes (part 3 of 4).

254. Phenylpyruvate:oxygen oxidoreductase (hydroxylating,decarboxylating), EC 1.13.11.27
   Phenylpyruvate + Oxygen → 2-Hydroxyphenylacetate + CO2  (cytoplasm)
   Genes: PROKKA_01312

255. L-Cysteinylglycine dipeptidase, EC 3.4.11.1, 3.4.11.2, 3.4.11.23, 3.4.13.-
   Cys-Gly + H2O → L-Cysteine + Glycine  (cytoplasm)
   Genes: PROKKA_02550 or PROKKA_00895 or PROKKA_02353

256. glycine:oxygen oxidoreductase, EC 1.4.3.19
   Glycine + Oxygen → Iminoglycine + Hydrogen peroxide  (cytoplasm)
   Genes: PROKKA_00132

257. (8S)-3',8-cyclo-7,8-dihydroguanosine 5'-triphosphate lyase (cyclic pyranopterin phosphate-forming), EC 4.6.1.17
   (8S)-3',8-Cyclo-7,8-dihydroguanosine 5'-triphosphate + H2O → Precursor Z + Diphosphate  (cytoplasm)
   Genes: PROKKA_02625

258. 2-Phosphonoacetaldehyde phosphonohydrolase, EC 3.11.1.1
   Phosphonoacetaldehyde + H2O ⇌ Acetaldehyde + Orthophosphate  (cytoplasm)
   Genes: PROKKA_03716

259. Acetaldehyde:NAD+ oxidoreductase, EC 1.2.1.3, 1.2.1.5
   Acetaldehyde + NAD+ + 2 H2O → NADH + Acetate + H+  (cytoplasm)
   Genes: PROKKA_03701 or PROKKA_02119 or PROKKA_02541 or PROKKA_00219

260. Acetaldehyde:NADP+ oxidoreductase, EC 1.2.1.4, 1.2.1.5, 1.2.1.-
   Acetaldehyde + NADP+ + 2 H2O → Acetate + NADPH + H+  (cytoplasm)
   Genes: PROKKA_03701 or PROKKA_02119 or PROKKA_02541 or PROKKA_00219

261. ethanol:NAD+ oxidoreductase, EC 1.1.1.1, 1.1.1.71
   Acetaldehyde + NADH + H+ ⇌ Ethanol + NAD+  (cytoplasm)
   Genes: PROKKA_02597 or PROKKA_01871 or PROKKA_02544 or PROKKA_02902

262. Chorismate pyruvate-lyase (4-hydroxybenzoate-forming), EC 4.1.3.40
   Chorismate → 4-Hydroxybenzoate + Pyruvate  (cytoplasm)
   Genes: PROKKA_02199

263. 4-hydroxybenzoate,NADPH:oxygen oxidoreductase (3-hydroxylating), EC 1.14.13.2, 1.14.13.33
   NADPH + Oxygen + H+ + 4-Hydroxybenzoate → H2O + NADP+ + 3,4-Dihydroxybenzoate  (cytoplasm)
   Genes: PROKKA_03709

264. Protocatechuate:oxygen 3,4-oxidoreductase (decyclizing), EC 1.13.11.3
   Oxygen + 3,4-Dihydroxybenzoate → 3-Carboxy-cis,cis-muconate + H+  (cytoplasm)
   Genes: PROKKA_02747 and PROKKA_02748

265. 2-Carboxy-2,5-dihydro-5-oxofuran-2-acetate lyase (decyclizing), EC 5.5.1.2
   2-Carboxy-2,5-dihydro-5-oxofuran-2-acetate ⇌ 3-Carboxy-cis,cis-muconate  (cytoplasm)
   Genes: PROKKA_02743

266. Chorismate pyruvatemutase, EC 5.4.99.5
   Chorismate ⇌ Prephenate  (cytoplasm)
   Genes: PROKKA_02350 or PROKKA_02558

267. prephenate hydro-lyase (decarboxylating, EC 4.2.1.51, 4.2.1.91
   Prephenate → CO2 + Phenylpyruvate + H2O  (cytoplasm)
   Genes: PROKKA_02350

268. Prephenate:NAD+ oxidoreductase(decarboxylating), EC 1.3.1.12
   Prephenate + NAD+ → 3-(4-Hydroxyphenyl)pyruvate + CO2 + NADH + H+  (cytoplasm)
   Genes: PROKKA_02351

269. 4-Hydroxyphenylpyruvate:oxygen oxidoreductase (hydroxylating,decarboxylating), EC 1.13.11.27
   3-(4-Hydroxyphenyl)pyruvate + Oxygen → Homogentisate + CO2  (cytoplasm)
   Genes: PROKKA_01312

270. L-2,4-diaminobutyrate decarboxylase, EC 4.1.1.-
   Homogentisate + Oxygen + NADPH → Gentisate aldehyde + CO2 + NADP+ + H2O + H+  (cytoplasm)
   Genes: PROKKA_02118

271. chorismate hydroxymutase, EC 5.4.4.2
   Chorismate ⇌ Isochorismate  (cytoplasm)
   Genes: PROKKA_02179

272. Shikimate:pyrroloquinoline-quinone 3-oxidoreductase, EC 1.1.5.8
   Shikimate + PQQ ⇌ 3-Dehydroshikimate + PQQH2  (cytoplasm)
   Genes: PROKKA_02752

273. CTP:phosphatidate cytidyltransferase, EC 2.7.7.41
   Phosphatidate + CTP → CDP-diacylglycerol + Diphosphate  (cytoplasm)
   Genes: PROKKA_02651

274. CDP-diacylglycerol:sn-glycerol-3-phosphate 3-phosphatidyltransferase, EC 2.7.8.5
   CDP-diacylglycerol + sn-Glycerol 3-phosphate ⇌ CMP + Phosphatidylglycerophosphate  (cytoplasm)
   Genes: PROKKA_00814

275. Phosphatidylglycerophosphate phosphohydrolase, EC 3.1.3.27
   Phosphatidylglycerophosphate + H2O → Orthophosphate + Phosphatidylglycerol  (cytoplasm)
   Genes: PROKKA_01858 or PROKKA_01291 or PROKKA_00622

276. Uridine triphosphate pyrophosphohydrolase, EC 3.6.1.8, 3.6.1.19
   UTP + H2O → UMP + Diphosphate  (cytoplasm)
   Genes: PROKKA_00561

277. Adenosine 5'-monophosphate phosphohydrolase, EC 3.1.3.5
   H2O + AMP → Adenosine + Orthophosphate  (cytoplasm)
   Genes: PROKKA_02917 or PROKKA_02138 or PROKKA_02874

278. Adenosine aminohydrolase, EC 3.5.4.4
   Adenosine + H2O → Inosine + Ammonia  (cytoplasm)
   Genes: PROKKA_03362 or PROKKA_00480

279. ATP:AMP phosphotransferase, EC 2.7.4.3
   ATP + AMP → 2 ADP  (cytoplasm)
   Genes: PROKKA_00285

280. Pyridoxamine-5'-phosphate:oxygen oxidoreductase (deaminating), EC 1.4.3.5
   Pyridoxamine phosphate + Oxygen + H2O → Pyridoxal phosphate + Ammonia + Hydrogen peroxide  (cytoplasm)
   Genes: PROKKA_01218

281. protoheme ferro-lyase (protoporphyrin-forming), EC 4.99.1.1
   Protoporphyrin + Fe2+ → Heme + 2 H+  (cytoplasm)
   Genes: PROKKA_00748

282. ATP:GDP phosphotransferase, EC 2.7.4.6
   GDP + ATP ⇌ GTP + ADP  (cytoplasm)
   Genes: PROKKA_00620

283. UDP-N-acetyl-D-glucosamine 2-epimerase, EC 3.2.1.183
   UDP-N-acetyl-alpha-D-glucosamine + H2O → N-Acetyl-D-mannosamine + UDP  (cytoplasm)
   Genes: PROKKA_02080

284. UDP-N-acetyl-D-glucosamine 4-epimerase, EC 5.1.3.2, 5.1.3.7
   UDP-N-acetyl-alpha-D-glucosamine ⇌ UDP-N-acetyl-D-galactosamine  (cytoplasm)
   Genes: PROKKA_02837

285. UDP-N-acetyl-D-glucosamine 2-epimerase, EC 5.1.3.14
   UDP-N-acetyl-alpha-D-glucosamine ⇌ UDP-N-acetyl-D-mannosamine  (cytoplasm)
   Genes: PROKKA_02080

286. GTP 7,8-8,9-dihydrolase (diphosphate-forming), EC 3.5.4.25
   GTP + 3 H2O → 2,5-Diamino-6-(5-phospho-D-ribosylamino)pyrimidin-4(3H)-one + Formate + Diphosphate  (cytoplasm)
   Genes: PROKKA_01287 or PROKKA_01535

287. formate:NAD+ oxidoreductase, EC 1.2.1.2
   Formate + NAD+ → CO2 + NADH + H+  (cytoplasm)
   Genes: PROKKA_01960

288. N-Formyl-L-kynurenine amidohydrolase, EC 3.5.1.9
   H2O + L-Formylkynurenine ⇌ Formate + L-Kynurenine  (cytoplasm)
   Genes: PROKKA_02671

289. Formic acid permease, EC 3.7.1.9
   Formate [cytoplasm] + H+ [cytoplasm] ⇌ External Formate [extracellular] + External H+ [extracellular]

290. NADPH:NAD+ oxidoreductase, EC 1.6.1.1, 1.6.1.2, 1.6.1.3
   NADP+ [cytoplasm] + NADH [cytoplasm] + External H+ [extracellular] → NADPH [cytoplasm] + NAD+ [cytoplasm] + H+ [cytoplasm]
   Genes: (PROKKA_00574 and PROKKA_00573 and PROKKA_00575) or PROKKA_02220

291. L-Kynurenine hydrolase, EC 3.7.1.3
   L-Kynurenine + H2O → Anthranilate + L-Alanine  (cytoplasm)
   Genes: PROKKA_02669

292. 2,5-Diamino-6-hydroxy-4-(5-phosphoribosylamino)-pyrimidine 2-aminohydrolase, EC 3.5.4.26
   2,5-Diamino-6-(5-phospho-D-ribosylamino)pyrimidin-4(3H)-one + H2O → 5-Amino-6-(5'-phosphoribosylamino)uracil + Ammonia  (cytoplasm)
   Genes: PROKKA_00901

293. 5-amino-6-(5-phosphoribitylamino)uracil:NADP+ 1'-oxidoreductase, EC 1.1.1.193
   5-Amino-6-(5'-phosphoribosylamino)uracil + NADPH + H+ → 5-Amino-6-(5'-phospho-D-ribitylamino)uracil + NADP+  (cytoplasm)
   Genes: PROKKA_00901

294. phosphatase, EC 3.1.3.-
   5-Amino-6-(5'-phospho-D-ribitylamino)uracil + H2O → 5-Amino-6-(1-D-ribitylamino)uracil + Orthophosphate  (cytoplasm)

295. 5-amino-6-(D-ribitylamino)uracil butanedionetransferase, EC 2.5.1.78
   L-3,4-Dihydroxybutan-2-one 4-phosphate + 5-Amino-6-(1-D-ribitylamino)uracil → 6,7-Dimethyl-8-(D-ribityl)lumazine + Orthophosphate + 2 H2O  (cytoplasm)
   Genes: PROKKA_01288

296. 6,7-Dimethyl-8-(1-D-ribityl)lumazine:6,7-dimethyl-8-(1-D-ribityl)lumazine 2,3-butanediyltransferase, EC 2.5.1.9
   2 6,7-Dimethyl-8-(D-ribityl)lumazine → Riboflavin + 5-Amino-6-(1-D-ribitylamino)uracil  (cytoplasm)
   Genes: PROKKA_00899

297. ATP:riboflavin 5'-phosphotransferase, EC 2.7.1.26
   Riboflavin + ATP → FMN + ADP  (cytoplasm)
   Genes: PROKKA_01104

298. ATP:FMN adenylyltransferase, EC 2.7.7.2
   FMN + ATP → FAD + Diphosphate  (cytoplasm)
   Genes: PROKKA_01104

299. FMNH2:NADP+ oxidoreductase, EC 1.5.1.38, 1.5.1.39, 1.5.1.-
   NADP+ + Reduced FMN ⇌ NADPH + FMN + H+  (cytoplasm)
   Genes: PROKKA_01203

300. ATP:CMP phosphotransferase, EC 2.7.4.14, 2.7.4.25
   CMP + ATP → ADP + CDP  (cytoplasm)
   Genes: PROKKA_03086

301. 2'-Deoxycytidine diphosphate:oxidized-thioredoxin 2'-oxidoreductase, EC 1.17.4.1
   CDP + Thioredoxin → dCDP + Thioredoxin disulfide + H2O  (cytoplasm)
   Genes: PROKKA_00449 and PROKKA_00451

302. ATP:dCMP phosphotransferase, EC 2.7.4.14, 2.7.4.25
   dCMP + ATP ⇌ ADP + dCDP  (cytoplasm)
   Genes: PROKKA_03086

303. ATP:dCDP phosphotransferase, EC 2.7.4.6
   dCDP + ATP ⇌ dCTP + ADP  (cytoplasm)
   Genes: PROKKA_00620

304. dCTP aminohydrolase, EC 3.5.4.13
   dCTP + H2O → dUTP + Ammonia  (cytoplasm)
   Genes: PROKKA_00410

305. ATP:sulfate adenylyltransferase, EC 2.7.7.4
   Sulfate + ATP → Diphosphate + Adenylyl sulfate  (cytoplasm)
   Genes: PROKKA_00264 and PROKKA_00263

306. ATP:adenylylsulfate 3'-phosphotransferase, EC 2.7.1.25
   Adenylyl sulfate + ATP → ADP + 3'-Phosphoadenylyl sulfate  (cytoplasm)

307. 3'-Phospho-5'-adenylyl sulfate 3'-phosphohydrolase, EC 3.1.3.7
   H2O + 3'-Phosphoadenylyl sulfate → Orthophosphate + Adenylyl sulfate  (cytoplasm)
   Genes: PROKKA_03062

308. adenosine 3',5'-bisphosphate,sulfite:oxidized-thioredoxin oxidoreductase (3'-phosphoadenosine-5'-phosphosulfate -forming), EC 1.8.4.8
   3'-Phosphoadenylyl sulfate + Thioredoxin → Thioredoxin disulfide + Sulfite + Adenosine 3',5'-bisphosphate  (cytoplasm)
   Genes: PROKKA_01818

309. ethanolamine ammonia-lyase (acetaldehyde-forming), EC 4.3.1.7
   Ethanolamine → Acetaldehyde + Ammonia  (cytoplasm)
   Genes: PROKKA_02538 and PROKKA_02539

310. pyruvate decarboxylase/indolepyruvate decarboxylase, EC 4.1.1.1
   2-(alpha-Hydroxyethyl)thiamine diphosphate → Acetaldehyde + Thiamin diphosphate  (cytoplasm)
   Genes: PROKKA_02121

311. Thiamin diphosphate phosphohydrolase, EC 3.6.1.15
   Thiamin diphosphate + H2O → Thiamin monophosphate + Orthophosphate  (cytoplasm)
   Genes: PROKKA_00648

312. ATP:thiamin-phosphate phosphotransferase, EC 2.7.4.16
   Thiamin monophosphate + ATP → Thiamin diphosphate + ADP  (cytoplasm)
   Genes: PROKKA_01290

313. ATP:glycerol 3-phosphotransferase, EC 2.7.1.30
   Glycerol + ATP → sn-Glycerol 3-phosphate + ADP  (cytoplasm)
   Genes: PROKKA_01929

314. 5,6,7,8-Tetrahydrofolate:NAD+ oxidoreductase, EC 1.5.1.3
   Folate + 2 NADH + 2 H+ → Tetrahydrofolate + 2 NAD+  (cytoplasm)
   Genes: PROKKA_00670

315. 5,6,7,8-Tetrahydrofolate:NADP+ oxidoreductase, EC 1.5.1.3
   Folate + 2 NADPH + 2 H+ → Tetrahydrofolate + 2 NADP+  (cytoplasm)
   Genes: PROKKA_00670

316. alpha-D-Glucose 1-phosphate 1,6-phosphomutase, EC 5.4.2.2, 5.4.2.5
   alpha-D-Glucose 6-phosphate ⇌ D-Glucose 1-phosphate  (cytoplasm)
   Genes: PROKKA_00114 or PROKKA_01038

317. dTTP:alpha-D-glucose-1-phosphate thymidylyltransferase, EC 2.7.7.24
   D-Glucose 1-phosphate + dTTP → dTDP-glucose + Diphosphate  (cytoplasm)

318. dTDPglucose 4,6-hydro-lyase, EC 4.2.1.46
   dTDP-glucose → dTDP-4-oxo-6-deoxy-D-glucose + H2O  (cytoplasm)

319. dTDP-4-dehydro-6-deoxy-alpha-D-glucose 3,5-epimerase, EC 5.1.3.13
   dTDP-4-oxo-6-deoxy-D-glucose → dTDP-4-dehydro-beta-L-rhamnose  (cytoplasm)

320. dTDP-beta-L-rhamnose:NADP+ 4-oxidoreductase, EC 1.1.1.133
   dTDP-4-dehydro-beta-L-rhamnose + NADPH + H+ → dTDP-L-rhamnose + NADP+  (cytoplasm)

321. D-Ribose-5-phosphate aldose-ketose-isomerase, EC 5.3.1.6
   D-Ribulose 5-phosphate ⇌ D-Ribose 5-phosphate  (cytoplasm)
   Genes: PROKKA_02717

322. ATP:D-ribose-5-phosphate diphosphotransferase, EC 2.7.6.1
   D-Ribose 5-phosphate + ATP → 5-Phospho-alpha-D-ribose 1-diphosphate + AMP  (cytoplasm)
   Genes: PROKKA_02850 or PROKKA_00366

323. biotin:CoA ligase (AMP-forming), EC 6.2.1.11, 6.3.4.9, 6.3.4.10, 6.3.4.11, 6.3.4.15
   ATP + Biotin → Diphosphate + Biotinyl-5'-AMP  (cytoplasm)
   Genes: PROKKA_00400

324. Biotinyl-5'-AMP:apo-[carboxylase] ligase (AMP-forming), EC 6.3.4.9, 6.3.4.10, 6.3.4.11, 6.3.4.15
   Biotinyl-5'-AMP + Apo-[carboxylase] → AMP + Holo-[carboxylase]  (cytoplasm)
   Genes: PROKKA_00400

325. L-histidine carboxy-lyase (histamine-forming), EC 4.1.1.22, 4.1.1.28
   L-Histidine → Histamine + CO2  (cytoplasm)
   Genes: PROKKA_02173

326. L-histidine ammonia-lyase (urocanate-forming), EC 4.3.1.3
   L-Histidine → Urocanate + Ammonia  (cytoplasm)
   Genes: PROKKA_01300

327. 4,5-Dihydro-4-oxo-5-imidazolepropanoate hydro-lyase, EC 4.2.1.49
   Urocanate + H2O → 4-Imidazolone-5-propanoate  (cytoplasm)
   Genes: PROKKA_01301

328. 4-Imidazolone-5-propanoate amidohydrolase, EC 3.5.2.7
   4-Imidazolone-5-propanoate + H2O → N-Formimino-L-glutamate  (cytoplasm)
   Genes: PROKKA_01298

329. N-Formimino-L-glutamate formiminohydrolase, EC 3.5.3.8
   N-Formimino-L-glutamate + H2O → L-Glutamate + Formamide  (cytoplasm)
   Genes: PROKKA_01297

330. butanoyl-CoA:electron-transfer flavoprotein 2,3-oxidoreductase, EC 1.3.3.6, 1.3.8.1, 1.3.8.7, 1.3.99.-
   FAD + Butanoyl-CoA ⇌ Crotonoyl-CoA + FADH2  (cytoplasm)
   Genes: PROKKA_02811

331. (S)-3-hydroxybutanoyl-CoA hydro-lyase, EC 4.2.1.17
   (S)-3-Hydroxybutanoyl-CoA ⇌ Crotonoyl-CoA + H2O  (cytoplasm)
   Genes: PROKKA_00996 or PROKKA_00568 or PROKKA_03338 or PROKKA_03672 or PROKKA_03728 or PROKKA_03089 or PROKKA_01638 or PROKKA_02023 or PROKKA_03742 or PROKKA_03721 or PROKKA_03671 or PROKKA_00204 or PROKKA_00821 or PROKKA_00997

332. 1D-myo-inositol 4-phosphate phosphohydrolase, EC 3.1.3.25
   H2O + myo-Inositol 4-phosphate ⇌ Orthophosphate + myo-Inositol  (cytoplasm)
   Genes: PROKKA_01537

333. 1D-myo-inositol 3-phosphate phosphohydrolase, EC 3.1.3.25
   H2O + 1D-myo-Inositol 3-phosphate ⇌ Orthophosphate + myo-Inositol  (cytoplasm)
   Genes: PROKKA_01537

334. Palmitate:CoA ligase (AMP-forming), EC 6.2.1.3
   ATP + CoA + Hexadecanoic acid → Diphosphate + AMP + Palmitoyl-CoA  (cytoplasm)
   Genes: PROKKA_02813

335. L-cystathionine L-homocysteine-lyase (deaminating, EC 4.4.1.8
   L-Cystathionine + H2O → L-Homocysteine + Pyruvate + Ammonia  (cytoplasm)
   Genes: PROKKA_01559

336. phosphatidylcholine 2-acylhydrolase, EC 3.1.1.4
   H2O + Phosphatidylcholine → Arachidonate + 1-Acyl-sn-glycero-3-phosphocholine  (cytoplasm)
   Genes: PROKKA_02383

337. phosphatidylcholine 2-acylhydrolase, EC 3.1.1.4
   H2O + Phosphatidylcholine ⇌ Linoleate + 1-Acyl-sn-glycero-3-phosphocholine  (cytoplasm)
   Genes: PROKKA_02383

338. Phosphatidylcholine + H2O REVERSIBLE_RXN_SIGN 1-Acyl-sn-glycero-3-phosphocholine + (9Z,12Z,15Z)-Octadecatrienoic acid Phosphatidylcholine + H2O, EC 3.1.1.4
   H2O + Phosphatidylcholine ⇌ 1-Acyl-sn-glycero-3-phosphocholine + (9Z,12Z,15Z)-Octadecatrienoic acid  (cytoplasm)
   Genes: PROKKA_02383

339. 2-Phosphoglycolate phosphohydrolase, EC 3.1.3.18
   2-Phosphoglycolate + H2O → Glycolate + Orthophosphate  (cytoplasm)
   Genes: PROKKA_00853 or PROKKA_00373 or PROKKA_01295 or PROKKA_00726 or PROKKA_01117

340. Glycolate permease, EC 3.8.1.2, 3.8.1.3
   External Glycolate [extracellular] ⇌ Glycolate [cytoplasm]

341. ATP:propanoate adenylyltransferase, EC 6.2.1.1, 6.2.1.17
   ATP + Propanoate → Diphosphate + Propionyladenylate  (cytoplasm)
   Genes: PROKKA_02495 or PROKKA_01207 or PROKKA_00999

342. Propionyladenylate:CoA propionyltransferase, EC 6.2.1.1, 6.2.1.17
   Propionyladenylate + CoA ⇌ AMP + Propanoyl-CoA  (cytoplasm)
   Genes: PROKKA_02495 or PROKKA_01207 or PROKKA_00999

343. Propanoyl-CoA:carbon-dioxide ligase (ADP-forming), EC 6.4.1.3
   ATP + Propanoyl-CoA + HCO3- → ADP + Orthophosphate + (S)-Methylmalonyl-CoA  (cytoplasm)
   Genes: PROKKA_01636

344. (S)-3-hydroxy-3-methylglutaryl-CoA acetoacetate-lyase (acetyl-CoA-forming), EC 4.1.3.4
   (S)-3-Hydroxy-3-methylglutaryl-CoA → Acetyl-CoA + Acetoacetate  (cytoplasm)
   Genes: PROKKA_03740 or PROKKA_03691

345. (R)-3-Hydroxybutanoate:NAD+ oxidoreductase, EC 1.1.1.30
   (R)-3-Hydroxybutanoate + NAD+ ⇌ Acetoacetate + NADH + H2O  (cytoplasm)
   Genes: PROKKA_02936

346. hydroxypyruvate aldose-ketose-isomerase, EC 5.3.1.22
   Hydroxypyruvate ⇌ 2-Hydroxy-3-oxopropanoate  (cytoplasm)
   Genes: PROKKA_00570

347. (R)-Glycerate:NAD+ oxidoreductase, EC 1.1.1.60
   2-Hydroxy-3-oxopropanoate + NADH + H+ → D-Glycerate + NAD+  (cytoplasm)
   Genes: PROKKA_02839

348. ATP:(R)-glycerate 3-phosphotransferase, EC 2.7.1.31
   D-Glycerate + ATP → 3-Phospho-D-glycerate + ADP  (cytoplasm)
   Genes: PROKKA_01959

349. (R)-Glycerate:NADP+ oxidoreductase, EC 1.1.1.60
   2-Hydroxy-3-oxopropanoate + NADPH + H+ → D-Glycerate + NADP+  (cytoplasm)
   Genes: PROKKA_02839

350. Methylthioadenosine methylthioribohydrolase, EC 3.2.2.9, 3.2.2.16
   5'-Methylthioadenosine + H2O → Adenine + 5-Methylthio-D-ribose  (cytoplasm)
   Genes: PROKKA_00413 or PROKKA_01106

351. D-Ribulose-5-phosphate 3-epimerase, EC 5.1.3.1
   D-Ribulose 5-phosphate ⇌ D-Xylulose 5-phosphate  (cytoplasm)
   Genes: PROKKA_00494

352. ATP:dAMP phosphotransferase, EC 2.7.4.3, 2.7.4.11
   ATP + dAMP ⇌ ADP + dADP  (cytoplasm)
   Genes: PROKKA_00285

353. ATP:dADP phosphotransferase, EC 2.7.4.6
   dADP + ATP ⇌ dATP + ADP  (cytoplasm)
   Genes: PROKKA_00620

354. thymidine:phosphate deoxy-alpha-D-ribosyltransferase, EC 2.4.2.2, 2.4.2.4
   Thymidine + Orthophosphate → Thymine + 2-Deoxy-D-ribose 1-phosphate  (cytoplasm)

355. D-Glutamine amidohydrolase, EC 3.5.1.2, 3.5.1.35, 3.5.1.38
   D-Glutamine + H2O → D-Glutamate + Ammonia  (cytoplasm)
   Genes: PROKKA_00224 or PROKKA_03211

356. Pyridoxamine:oxygen oxidoreductase (deaminating), EC 1.4.3.5
   Pyridoxamine + Oxygen + H2O → Pyridoxal + Hydrogen peroxide + Ammonia  (cytoplasm)
   Genes: PROKKA_01218

357. pyridoxine:oxygen oxidoreductase (deaminating), EC 1.1.3.12, 1.4.3.5
   Pyridoxine + Oxygen → Pyridoxal + Hydrogen peroxide  (cytoplasm)
   Genes: PROKKA_01218

358. ATP:D-Gluconate 6-phosphotransferase, EC 2.7.1.12
   D-Gluconic acid + ATP → 6-Phospho-D-gluconate + ADP  (cytoplasm)
   Genes: PROKKA_00630

359. 6-Phospho-D-gluconate hydro-lyase(2-dehydro-3-deoxy-6-phospho-D-gluconate-forming), EC 4.2.1.12
   6-Phospho-D-gluconate → 2-Dehydro-3-deoxy-6-phospho-D-gluconate + H2O  (cytoplasm)
   Genes: PROKKA_00633

360. 2-dehydro-3-deoxy-6-phospho-D-gluconate D-glyceraldehyde-3-phosphate-lyase (pyruvate-forming), EC 4.1.2.14, 4.1.2.55
   2-Dehydro-3-deoxy-6-phospho-D-gluconate → Pyruvate + D-Glyceraldehyde 3-phosphate  (cytoplasm)
   Genes: PROKKA_00632

361. D-Gluconate:NADP+ 2-oxidoreductase, EC 1.1.1.215
   NADP+ + D-Gluconic acid ⇌ NADPH + H+ + 2-Keto-D-gluconic acid  (cytoplasm)
   Genes: PROKKA_02376

362. D-mannose 6-phosphate 1,6-phosphomutase, EC 5.4.2.8
   D-Mannose 6-phosphate ⇌ D-Mannose 1-phosphate  (cytoplasm)
   Genes: PROKKA_00114 or PROKKA_01038

363. GTP:alpha-D-mannose-1-phosphate guanylyltransferase, EC 2.7.7.13
   GTP + D-Mannose 1-phosphate → Diphosphate + GDP-mannose  (cytoplasm)

364. gamma-L-glutamyl-L-cysteinyl-glycine:spermidine ligase (ADP-forming), EC 6.3.1.8, 6.3.1.9
   External Spermidine [extracellular] + ATP [cytoplasm] → Spermidine [cytoplasm] + ADP [cytoplasm] + Orthophosphate [cytoplasm]

365. 2'-deoxyguanosine 5'-monophosphate phosphohydrolase, EC 3.1.3.5, 3.1.3.89
   dGMP + H2O → Deoxyguanosine + Orthophosphate  (cytoplasm)
   Genes: PROKKA_02917 or PROKKA_02138 or PROKKA_02874

366. 3-(Indol-3-yl)pyruvate carboxy-lyase [(2-indol-3-yl)acetaldehyde-forming], EC 4.1.1.43, 4.1.1.74
   Indolepyruvate → Indole-3-acetaldehyde + CO2  (cytoplasm)
   Genes: PROKKA_02121

367. Indole-3-acetaldehyde:NAD+ oxidoreductase, EC 1.2.1.3
   Indole-3-acetaldehyde + NAD+ + H2O → Indole-3-acetate + NADH + H+  (cytoplasm)
   Genes: PROKKA_03701 or PROKKA_02119 or PROKKA_02541 or PROKKA_00219

368. (S)-3-Hydroxybutanoyl-CoA:NAD+ oxidoreductase, EC 1.1.1.35
   (S)-3-Hydroxybutanoyl-CoA + NAD+ ⇌ Acetoacetyl-CoA + NADH + H+  (cytoplasm)
   Genes: PROKKA_03590 or PROKKA_02492 or PROKKA_00821

369. (S)-3-Hydroxybutanoyl-CoA:NADP+ oxidoreductase, EC 1.1.1.157
   (S)-3-Hydroxybutanoyl-CoA + NADP+ ⇌ Acetoacetyl-CoA + NADPH + H+  (cytoplasm)
   Genes: PROKKA_03726 or PROKKA_03673

370. 2'-Deoxyadenosine 5'-diphosphate:oxidized-thioredoxin 2'-oxidoreductase, EC 1.17.4.1
   ADP + Thioredoxin → dADP + Thioredoxin disulfide + H2O  (cytoplasm)
   Genes: PROKKA_00449 and PROKKA_00451

371. 2'-Deoxyguanosine 5'-diphosphate:oxidized-thioredoxin 2'-oxidoreductase, EC 1.17.4.1
   GDP + Thioredoxin → dGDP + Thioredoxin disulfide + H2O  (cytoplasm)
   Genes: PROKKA_00449 and PROKKA_00451

372. ATP:dGDP phosphotransferase, EC 2.7.4.6
   dGDP + ATP ⇌ dGTP + ADP  (cytoplasm)
   Genes: PROKKA_00620

373. ATP:dGMP phosphotransferase, EC 2.7.4.8, 2.7.4.12
   dGMP + ATP ⇌ dGDP + ADP  (cytoplasm)
   Genes: PROKKA_01472

374. D-Glucosamine 1-phosphate 1,6-phosphomutase, EC 5.4.2.10
   D-Glucosamine 6-phosphate ⇌ alpha-D-Glucosamine 1-phosphate  (cytoplasm)
   Genes: PROKKA_01219 or PROKKA_01087

375. 2'-deoxyadenosine 5'-monophosphate phosphohydrolase, EC 3.1.3.5, 3.1.3.89
   dAMP + H2O → Deoxyadenosine + Orthophosphate  (cytoplasm)
   Genes: PROKKA_02917 or PROKKA_02138 or PROKKA_02874

376. Deoxyadenosine aminohydrolase, EC 3.5.4.4
   Deoxyadenosine + H2O ⇌ Deoxyinosine + Ammonia  (cytoplasm)
   Genes: PROKKA_03362 or PROKKA_00480

377. ATP:dTMP phosphotransferase, EC 2.7.4.9, 2.7.4.12
   dTMP + ATP ⇌ dTDP + ADP  (cytoplasm)
   Genes: PROKKA_02041

378. ATP:dTDP phosphotransferase, EC 2.7.4.6
   dTDP + ATP ⇌ dTTP + ADP  (cytoplasm)
   Genes: PROKKA_00620

379. Thiamin hydrolase, EC 3.5.99.2
   Thiamine + H2O ⇌ 4-Amino-5-hydroxymethyl-2-methylpyrimidine + 5-(2-Hydroxyethyl)-4-methylthiazole + H+  (cytoplasm)
   Genes: PROKKA_01188

380. ATP:4-amino-5-hydroxymethyl-2-methylpyrimidine 5-phosphotransferase, EC 2.7.1.49
   4-Amino-5-hydroxymethyl-2-methylpyrimidine + ATP → 4-Amino-2-methyl-5-phosphomethylpyrimidine + ADP  (cytoplasm)
   Genes: PROKKA_00374

381. ATP:4-amino-2-methyl-5-phosphomethylpyrimidine phosphotransferase, EC 2.7.4.7
   4-Amino-2-methyl-5-phosphomethylpyrimidine + ATP → 2-Methyl-4-amino-5-hydroxymethylpyrimidine diphosphate + ADP  (cytoplasm)
   Genes: PROKKA_00374

382. 2-methyl-4-amino-5-hydroxymethylpyrimidine-diphosphate:4-methyl-5-(2-phosphoethyl)-thiazole 2-methyl-4-aminopyridine-5-methenyltransferase, EC 2.5.1.3
   4-Methyl-5-(2-phosphoethyl)thiazole + 2-Methyl-4-amino-5-hydroxymethylpyrimidine diphosphate → Thiamin monophosphate + Diphosphate  (cytoplasm)
   Genes: PROKKA_02105

383. ATP:4-methyl-5-(2-hydroxyethyl)-thiazole 2-phosphotransferase, EC 2.7.1.50
   ATP + 5-(2-Hydroxyethyl)-4-methylthiazole ⇌ ADP + 4-Methyl-5-(2-phosphoethyl)thiazole  (cytoplasm)
   Genes: PROKKA_02547

384. dihydrofolate:NAD+ oxidoreductase, EC 1.5.1.3
   Folate + NADH + H+ → Dihydrofolate + NAD+  (cytoplasm)
   Genes: PROKKA_00670

385. dihydrofolate:NADP+ oxidoreductase, EC 1.5.1.3
   Folate + NADPH + H+ → Dihydrofolate + NADP+  (cytoplasm)
   Genes: PROKKA_00670

386. ATP:1,2-diacylglycerol 3-phosphotransferase, EC 2.7.1.107
   1,2-Diacyl-sn-glycerol + ATP → ADP + Phosphatidate  (cytoplasm)
   Genes: PROKKA_01938

387. acyl-CoA:1-acyl-sn-glycerol-3-phosphate 2-O-acyltransferase, EC 2.3.1.51
   CoA + Phosphatidate ⇌ Acyl-CoA + 1-Acyl-sn-glycerol 3-phosphate  (cytoplasm)
   Genes: PROKKA_02383

388. (S)-4-Amino-5-oxopentanoate 4,5-aminomutase, EC 5.4.3.8
   (S)-4-Amino-5-oxopentanoate → 5-Aminolevulinate  (cytoplasm)
   Genes: PROKKA_02106

389. 5-Aminolevulinate hydro-lyase (adding 5-aminolevulinate and cyclizing, EC 4.2.1.24
   2 5-Aminolevulinate → Porphobilinogen + 2 H2O  (cytoplasm)
   Genes: PROKKA_00133 or PROKKA_01952

390. Porphobilinogen ammonia-lyase (polymerizing), EC 2.5.1.61
   4 Porphobilinogen + H2O → Hydroxymethylbilane + 4 Ammonia  (cytoplasm)
   Genes: PROKKA_00863

391. Hydroxymethylbilane hydro-lyase(cyclizing), EC 4.2.1.75
   Hydroxymethylbilane → Uroporphyrinogen III + H2O  (cytoplasm)
   Genes: PROKKA_00862

392. Uroporphyrinogen-III carboxy-lyase, EC 4.1.1.37
   Uroporphyrinogen III → 4 CO2 + Coproporphyrinogen III  (cytoplasm)
   Genes: PROKKA_02181

393. Coproporphyrinogen:oxygen oxidoreductase(decarboxylating), EC 1.3.3.3
   Coproporphyrinogen III + Oxygen → Protoporphyrinogen IX + 2 CO2  (cytoplasm)
   Genes: PROKKA_01534

394. Phenylacetaldehyde:NAD+ oxidoreductase, EC 1.2.1.5, 1.2.1.39
   Phenylacetaldehyde + NAD+ + H2O ⇌ Phenylacetic acid + NADH + H+  (cytoplasm)
   Genes: PROKKA_02778

395. D-fructose 1-phosphate D-glyceraldehyde-3-phosphate-lyase, EC 4.1.2.13
   D-Fructose 1-phosphate → Glycerone phosphate + D-Glyceraldehyde  (cytoplasm)
   Genes: PROKKA_03112

396. Glutaryl-CoA:dihydrolipoamide S-succinyltransferase, EC 2.3.1.61
   Glutaryl-CoA + Enzyme N6-(dihydrolipoyl)lysine ⇌ CoA + [Dihydrolipoyllysine-residue succinyltransferase] S-glutaryldihydrolipoyllysine  (cytoplasm)
   Genes: PROKKA_01886

397. N-Succinyl-LL-2,6-diaminoheptanedioate amidohydrolase, EC 3.5.1.18
   N-Succinyl-LL-2,6-diaminoheptanedioate + H2O → LL-2,6-Diaminoheptanedioate + Succinate  (cytoplasm)
   Genes: PROKKA_01664

Subsystem: Metabolic pathways